# TOLLIP
Organism: Homo sapiens
Identifier: Q9H0E2
Protein name: Toll-interacting protein

Regulation collected from pathway and interaction resources:
1. IRAK1 (Interleukin-1 receptor-associated kinase 1) activates TOLLIP [BioGRID, Cui2007, HINT, HPRD, InnateDB, Macrophage, PhosphoPoint, SPIKE, Wang; PMID 26673132, 11751856, 15388348, 16024789, 17276401, 19716405, 21903422, 10854325, 14751757, 16713569]
2. IL1RAP (Interleukin-1 receptor accessory protein) inhibits TOLLIP [HINT, HPRD, InnateDB, NetPath, SIGNOR, SPIKE, Wang; PMID 10854325, 13679373, 16713569]
3. TLR2 (Toll-like receptor 2) activates TOLLIP [HPRD, InnateDB, Macrophage, SPIKE, Wang; PMID 11751856, 16713569]
4. Signalling regulators without a cited paper, each inhibits TOLLIP: IL1RN [Wang]
5. hsa-miR-6870-3p targets the mRNA of TOLLIP [miRTarBase; PMID 36184551]
6. Binding partners, no direction known: ARRDC3 [HuRI, IntAct; PMID 32296183]; ATXN1 [HPRD, IntAct, SPIKE; PMID 16713569, 32814053]; BHLHE40 [SPIKE; PMID 20936779]; CHD6 [SPIKE; PMID 20936779]; CSN1S1 [SPIKE; PMID 20936779]; CSN2 [SPIKE; PMID 20936779]; CSTF1 [HINT, InnateDB, IntAct; PMID 21903422, 33961781]; DAZAP2 [HPRD, HuRI, IntAct, SPIKE; PMID 16189514, 19060904, 25416956, 32296183, 16713569]; FTH1 [SPIKE; PMID 20936779]; HERPUD1 [SPIKE; PMID 20936779]; IL1R1 [Cui2007, HPRD, NetPath, SPIKE, Wang; PMID 10854325]; IRAK2 [InnateDB, Wang; PMID 21903422]; LDB1 [HPRD, SPIKE; PMID 16189514, 16713569]; MYD88 [Cui2007, Wang]; N4BP2 [SPIKE; PMID 20936779]; PHAF1 [HuRI, IntAct; PMID 32296183]; RBFOX2 [SPIKE; PMID 20936779]; RBPMS [HPRD, IntAct, SPIKE; PMID 16189514, 25416956, 16713569]; RHOXF2 [HPRD, HuRI, IntAct; PMID 16189514, 19447967, 31515488, 32296183]; SEPTIN1 [HPRD, SPIKE; PMID 16189514, 16713569]; SETDB1 [HPRD, SPIKE; PMID 16169070, 16713569]; TBX3 [SPIKE; PMID 20936779]; TIRAP [Cui2007, Wang]; TLR3 [Cui2007, InnateDB, Wang; PMID 21903422]; TLR4 [Cui2007, HINT, HPRD, InnateDB, Macrophage, SPIKE, Wang; PMID 11441107, 11751856, 17635639, 16713569]; TLR7 [Cui2007, Wang]; TLR9 [Cui2007, Wang]; TOLLIP [HPRD, InnateDB, SPIKE; PMID 11751856]; TOM1 [DIP, HINT, HPRD, HuRI, IntAct, Lit-BM-17, SPIKE; PMID 26320582, 14563850, 15047686, 33961781, 35271311, 25416956, 31515488, 16412388, 16713569]; TOM1L1 [HINT, HPRD, HuRI, InnateDB, IntAct, Lit-BM-17, SPIKE; PMID 15047686, 21903422, 33961781, 35271311, 20936779, 21988832, 16412388, 26899482]
7. Binding partners, no direction known: TOM1L2 [HINT, HuRI, IntAct, Lit-BM-17, SPIKE; PMID 33961781, 35271311, 20936779, 16412388]; UBC [BioGRID, HINT, InnateDB; PMID 12628920, 19285159, 23314748, 23880770, 25042851, 28190767]; XRN2 [HPRD, SPIKE; PMID 15231747, 16713569]; ZBTB16 [HPRD, SPIKE; PMID 16169070, 16713569]; ZHX1 [HPRD, SPIKE; PMID 16169070, 16713569]

Intercellular roles and location: ecm, intracellular
SIGNOR pathways: IL1 Signaling 
NetPath pathways: Epidermal growth factor receptor (EGFR); Interleukin-1 (IL-1)